A biochemical reaction

Equation
6alpha-Hydroxycastasterone + Oxygen + [Reduced NADPH---hemoprotein reductase] <=> Castasterone + 2 H2O + [Oxidized NADPH---hemoprotein reductase]

Compounds
  H2O (C00001, H2O)
  Oxygen (C00007, O2)
  [Reduced NADPH---hemoprotein reductase] (C03024)
  [Oxidized NADPH---hemoprotein reductase] (C03161)
  Castasterone (C15794, C28H48O5)
  6alpha-Hydroxycastasterone (C15803, C28H50O5)

Substrate-product pairs
  Castasterone / 6alpha-Hydroxycastasterone (RC00154)

Pathways
  Brassinosteroid biosynthesis (map00905)
  Metabolic pathways (map01100)
  Biosynthesis of secondary metabolites (map01110)

Modules
  Castasterone biosynthesis, plants, campesterol => castasterone (M00371)

This reaction is 6alpha-hydroxy-castasterone,NADPH---hemoprotein reductase:oxygen 6-oxidoreductase.
KEGG reaction R07451

Enzymes
  brassinosteroid 6-oxygenase (EC 1.14.14.179)
  (EC 1.14.-.-)

Orthologs
  brassinosteroid 6-oxygenase (CYP85A1, BR6OX1, K09590): Arabidopsis BR6OX1
  brassinosteroid 6-oxygenase / brassinolide synthase (CYP85A2, BR6OX2, K12640): Arabidopsis BR6OX2
  brassinosteroid 6-oxygenase / brassinolide synthase (CYP85A3, K25959)

Comment
  the second step of two-step reaction (see R10669, R07450+R07451)
  following after R07450

Cross-references
  RHEA: 69882
